# Xaa-Pro dipeptidase (gene PEPQ, UniProt A1AI34, HMDBP14076); also called X-Pro dipeptidase, Imidodipeptidase, Proline dipeptidase, Prolidase

Organism: Escherichia coli APEC O1
EC: 3.4.13.9
Specific function: Splits dipeptides with a prolyl residue in the C-terminal position.
Domains: Peptidase_M24 (PF00557)

## Associated metabolites
Prolyl

## Gene Ontology
Molecular function: metal ion binding; metalloexopeptidase activity; phosphoric triester hydrolase activity; proline dipeptidase activity

## References
PMID 17293413